phytanoyl-CoA (cpd39957) in ModelSEED biochemistry

formula C41H70N7O17P3S, charge -4; SMILES CC(C)CCCC(C)CCCC(C)CCCC(C)CC(=O)SCCNC(=O)CCNC(=O)[C@H](O)C(C)(C)COP(=O)([O-])OP(=O)([O-])OC[C@H]1O[C@@H](n2cnc3c(N)ncnc32)[C@H](O)[C@@H]1OP(=O)([O-])[O-]; InChIKey NRJQGHHZMSOUEN-ZJGVPSKGSA-J

Synonyms: 3'-phosphonatoadenosine 5'-{3-[(3R)-3-hydroxy-2,2-dimethyl-4-oxo-4-{[3-oxo-3-({2-[(3,7,11,15-tetramethylhexadecanoyl)sulfanyl]ethyl}amino)propyl]amino}butyl] diphosphate}

ChEBI 57391

Formed in:
- ATP + CoA + Phytanate <=> PPi + AMP + phytanoyl-CoA (rxn49407)
Consumed in:
- O2 + 2-Oxoglutarate + phytanoyl-CoA => CO2 + Succinate + 2-Hydroxyphytanoyl-CoA (rxn49029)
- H2O + phytanoyl-CoA => CoA + H+ + Phytanate (rxn51170)